methoxyfuraneol (enol form) (cpd22608) in ModelSEED biochemistry

formula C7H10O3, charge 0, mass 142.0; SMILES COc1c(C)oc(C)c1O; InChIKey DFXVSSDSXIHULO-UHFFFAOYSA-N

Synonyms: mesifurane (enol form)

MetaCyc CPD-10214

Formed in:
- S-Adenosyl-L-methionine + furaneol (enol form) <=> S-Adenosyl-homocysteine + H+ + methoxyfuraneol (enol form) (rxn25674, EC 2.1.1.-)
- methoxyfuraneol (keto form) <=> methoxyfuraneol (enol form) (rxn25675)